3-cyano-L-alanine carboxy-lyase (3-aminopropiononitrile-forming)
KEGG reaction R06614

## Equation
3-Cyano-L-alanine <=> 3-Aminopropiononitrile + CO2

## Compounds
- CO2 (C00011, CO2)
- 3-Cyano-L-alanine (C02512, C4H6N2O2)
- 3-Aminopropiononitrile (C05670, C3H6N2)

## Substrate-product pairs
- 3-Cyano-L-alanine / 3-Aminopropiononitrile (RC00299)

## Pathways
- Cyanoamino acid metabolism (map00460)

## Enzymes
- (EC 4.1.1.-)
